SSBP1 (single-stranded DNA binding protein 1)
Signalling relations curated in SPIKE. Organism: Homo sapiens.

Member of: SSBP1-INTS3-SSBIP1 (complex)
Upstream: ATM regulates (effect not stated) SSBP1 by phosphorylation [Matsuoka 2007, PMID 17525332]
Downstream: SSBP1 activates (+) TP53 by physical interaction [Wong 2009, PMID 19066201]
Interacts with: INTS3 (IP) [PMID 19759019]; YWHAZ [PMID 15161933]; GRB2 (Y2H) [PMID 17145710]; H2AX (IP) [PMID 20000738]